Organism: Homo sapiens
Source: UniProt keyword, keyword

Members (38):
- AARS1, AARS2, CARS1, CARS2, DARS1, DARS2, EARS2, EPRS1, FARS2, FARSA, FARSB, GARS1, HARS1, HARS2, IARS1, IARS2, KARS1, LARS1, LARS2, MARS1, MARS2, NARS1, NARS2, PARS2, QARS1, RARS1, RARS2, SARS1, SARS2, TARS1, TARS2, TARS3, VARS1, VARS2, WARS1, WARS2, YARS1, YARS2

Category: Aminoacyl-tRNA synthetase